Caption: Direct activation of osteoblasts by mechanical stress. Mechanical stress directly induces ATP production, osteoblast activity and bone formation via the Glut1–SIRT1–Runx2 pathway in osteoblasts
Paper: Effects of Mechanical Stress on Bone and Cartilage Metabolism: How Mechanical Stress Affects Energy Metabolism in Bone and Cartilage Tissues (Our Research Overview): Mini Review. Hideaki Iwata, et al. Int J Mol Sci. 2026 Feb;27(3). PMC12898458, F3
Pathway figure: Direct activation of osteoblasts by mechanical stress
